Curated chemical-gene interactions, Comparative Toxicogenomics Database
Organism: organism not stated

The compound results in decreased activity of protein:
- SLC16A1 (PMID 9699794)

Compound: Mersalyl (MeSH D008634)
